MNXR187650: reaction in the MetaNetX namespace

Reaction: Beta-D-Glucosyloxy-FAs (MNXM1101152) + UDP-alpha-D-glucose (MNXM1364019) = Sophorosyloxy-Fatty-Acids (MNXM1101155) + UDP (MNXM1102128)
Not balanced or not checked.
Compounds:
- Beta-D-Glucosyloxy-FAs (MNXM1101152; seedM:cpd37107)
- UDP-alpha-D-glucose (MNXM1364019; chebi:58885), C15H22N2O17P2, charge -2, SMILES O=C1C=CN([C@@H]2O[C@H](COP(=O)([O-])OP(=O)([O-])O[C@H]3O[C@H](CO)[C@@H](O)[C@H](O)[C@H]3O)[C@@H](O)[C@H]2O)C(=O)N1
- Sophorosyloxy-Fatty-Acids (MNXM1101155; seedM:cpd37144)
- UDP (MNXM1102128; chebi:58223), C9H11N2O12P2, charge -3, SMILES O=C1C=CN([C@@H]2O[C@H](COP(=O)([O-])OP(=O)([O-])[O-])[C@@H](O)[C@H]2O)C(=O)N1

The same reaction in each source database:
- ModelSEED rxn47809: UDP-glucose + Beta-D-Glucosyloxy-FAs = UDP + H+ + Sophorosyloxy-Fatty-Acids
